Kinetic measurements of one enzymatic reaction
Dictyostelium discoideum: 3',5'-cyclic-GMP phosphodiesterase (EC 3.1.4.35), pde3 (B0G0Y8). Source: Identification and characterization of DdPDE3, a cGMP-selective phosphodiesterase from Dictyostelium (PMID 11171061).
  forward direction; cofactor Mg2+; rate law Michaelis-Menten; recombinant; pH 7, 22 °C; concentration(3',5'-Cyclic GMP) 1e-08 to 3e-06 M, Vmax 8.333e-10 ± 6.667e-11 mol s^-1 g^-1, concentration(Mg2+) 0.001 M, Km(3',5'-Cyclic GMP) 2.2e-07 M
  forward direction; cofactor Mg2+; rate law Michaelis-Menten; recombinant; pH 7, 22 °C; concentration(Mg2+) 0.001 M, Vmax 6e-11 mol s^-1 g^-1, concentration(3',5'-Cyclic GMP) 0 to 5e-06 M, Km(3',5'-Cyclic GMP) 3.3e-07 M
  forward direction; cofactor Mg2+; rate law Michaelis-Menten; pH 7, 22 °C; Vmax 3.667e-11 mol s^-1 g^-1, concentration(3',5'-Cyclic GMP) 1e-08 to 0.0001 M, Km(3',5'-Cyclic GMP) 2.7e-07 M, concentration(Mg2+) 0.001 M
  forward direction; inhibited by 3',5'-Cyclic AMP; cofactor Mg2+
  forward direction; inhibited by 3-Isobutyl-1-methylxanthine; cofactor Mg2+
Dictyostelium discoideum: 3',5'-cyclic-GMP phosphodiesterase (EC 3.1.4.35), pde3 (B0G0Y8). Source: DdPDE4, a novel cAMP-specific phosphodiesterase at the surface of dictyostelium cells (PMID 16644729).
  forward direction; pH 7, 22 °C; Vmax 3.333e-11 mol s^-1 g^-1, Km(3',5'-Cyclic GMP) 2e-07 M
Dictyostelium discoideum: 3',5'-cyclic-GMP phosphodiesterase (EC 3.1.4.35), pde3 (B0G0Y8), pdeD (Q8MLZ3). Source: Identification and characterization of DdPDE3, a cGMP-selective phosphodiesterase from Dictyostelium (PMID 11171061).
  forward direction; cofactor Mg2+; rate law Michaelis-Menten; pH 7, 22 °C; Vmax 5.833e-09 mol s^-1 g^-1, Km(3',5'-Cyclic GMP) 5.5e-06 M, concentration(Mg2+) 0.001 M, concentration(3',5'-Cyclic GMP) 1e-08 to 0.0001 M, Activation constant(3',5'-Cyclic GMP) 1.1e-07 M
Dictyostelium discoideum: 3',5'-cyclic-GMP phosphodiesterase (EC 3.1.4.35), pde7 (Q54HY0). Source: Seven Dictyostelium discoideum phosphodiesterases degrade three pools of cAMP and cGMP (PMID 17040207).
  forward direction; rate law Hill Cooperativity; recombinant; pH 7, 22 °C; Vmax 1.2e-12 mol/s, Hill coefficient(3',5'-Cyclic GMP) 0.9, S_half(3',5'-Cyclic GMP) 3.6e-05 M, concentration(3',5'-Cyclic GMP) 0 to 1e-08 M
Dictyostelium discoideum: 3',5'-cyclic-GMP phosphodiesterase (EC 3.1.4.35), pdeD (Q8MLZ3). Source: Identification and characterization of two unusual cGMP-stimulated phoshodiesterases in dictyostelium (PMID 12429832).
  forward direction; rate law Michaelis-Menten; pH 7, 22 °C; Activation constant(3',5'-Cyclic GMP) 1.6e-07 M, Km(3',5'-Cyclic GMP) 5.2e-06 to 2e-05 M, concentration(3',5'-Cyclic GMP) 1e-08 to 0.005 M, Vmax 6.5e-09 mol s^-1 g^-1
  forward direction; inhibited by 3',5'-Cyclic AMP; rate law Inhibition; pH 7, 22 °C; Ki(3',5'-Cyclic AMP) 0.0018 M
Dictyostelium discoideum: 3',5'-cyclic-GMP phosphodiesterase (EC 3.1.4.35), pdeD (Q8MLZ3). Source: DdPDE4, a novel cAMP-specific phosphodiesterase at the surface of dictyostelium cells (PMID 16644729).
  forward direction; pH 7, 22 °C; Vmax 6.667e-09 mol s^-1 g^-1, Km(3',5'-Cyclic GMP) 5e-06 to 2e-05 M
Dictyostelium discoideum: 3',5'-cyclic-GMP phosphodiesterase (EC 3.1.4.35), pdeD (Q8MLZ3), pde3 (B0G0Y8). Source: Identification and characterization of DdPDE3, a cGMP-selective phosphodiesterase from Dictyostelium (PMID 11171061).
  forward direction; inhibited by 3',5'-Cyclic AMP; cofactor Mg2+
  values for wildtype PDE3 aa 202-522 (catalytic domain), pH 7.0, 22.0 °C: Km(3',5'-Cyclic GMP) 2.2e-07 M, Km(3',5'-Cyclic GMP) 3.3e-07 M
  values for wildtype PDE3, PDE5, pH 7.0, 22.0 °C: Km(3',5'-Cyclic GMP) 5.5e-06 M
  values for wildtype PDE3, pH 7.0, 22.0 °C: Km(3',5'-Cyclic GMP) 2.7e-07 M
Dictyostelium discoideum: 3',5'-cyclic-GMP phosphodiesterase (EC 3.1.4.35), pdeE (Q8MM62). Source: Identification and characterization of two unusual cGMP-stimulated phoshodiesterases in dictyostelium (PMID 12429832).
  forward direction; rate law Michaelis-Menten; recombinant; pH 7, 22 °C; Vmax 5e-06 mol s^-1 g^-1, concentration(3',5'-Cyclic GMP) 1e-08 to 0.005 M, Km(3',5'-Cyclic GMP) 0.0008 M, Activation constant(3',5'-Cyclic GMP) 2.3e-06 M
Helicobacter pylori: 3',5'-cyclic-nucleotide phosphodiesterase (EC 3.1.4.17).
  forward direction; rate law Michaelis-Menten; pH 4.5, 30 °C; kcat/Km(3',5'-Cyclic GMP) 1.95e+04 M^-1 s^-1, concentration(unknown compound) 1.2e-08 M, Km(3',5'-Cyclic GMP) 0.00082 ± 0.00015 M, kcat 15.95 ± 1.367 s^-1, Vmax 8.55e-05 ± 3.333e-06 M s^-1, concentration(3',5'-Cyclic GMP) 0 to 0.005 M
Homo sapiens: 3',5'-cyclic-GMP phosphodiesterase (EC 3.1.4.35).
  forward direction; rate law Michaelis-Menten; recombinant; pH 8, 37 °C; concentration(3',5'-Cyclic GMP) 2e-07 to 1.6e-05 M, Km(3',5'-Cyclic GMP) 7.2e-06 ± 6.2e-07 M, Vmax 2.333e-08 ± 1.283e-09 mol s^-1 g^-1
Homo sapiens: 3',5'-cyclic-GMP phosphodiesterase (EC 3.1.4.35), PDE9A (O76083). Source: Structural asymmetry of phosphodiesterase-9, potential protonation of a glutamic acid, and role of the invariant glutamine (PMID 21483814).
  forward direction; rate law Michaelis-Menten; recombinant; pH 8.2, 22 °C; kcat 0.18 s^-1, Km(3',5'-Cyclic GMP) 1.13e-07 ± 1.3e-08 M, Vmax 4.75e-06 ± 1.333e-07 mol s^-1 g^-1
  forward direction
  forward direction; inhibited by 3-Isobutyl-1-methylxanthine
  forward direction; inhibited by (S)-BAY73-6691
  forward direction; inhibited by Zaprinast
Homo sapiens: 3',5'-cyclic-GMP phosphodiesterase (EC 3.1.4.35), PDE11A (Q9HCR9). Source: Isolation and characterization of two novel phosphodiesterase PDE11A variants showing unique structure and tissue-specific expression (PMID 10906126).
  forward direction; tissue prostate; cofactor Mg2+; rate law Michaelis-Menten; recombinant; pH 8, 37 °C; Vmax 2e-06 ± 7.833e-08 mol s^-1 g^-1, Km(3',5'-Cyclic GMP) 1.4e-06 ± 6e-08 M, concentration(3',5'-Cyclic GMP) 1e-07 to 1e-05 M, concentration(Mg2+) 0.005 M
  forward direction; tissue testis; cofactor Mg2+; rate law Michaelis-Menten; recombinant; pH 8, 37 °C; Km(3',5'-Cyclic GMP) 1.5e-06 ± 7e-08 M, concentration(3',5'-Cyclic GMP) 1e-07 to 1e-05 M, concentration(Mg2+) 0.005 M
  forward direction; tissue prostate; inhibited by 3-Isobutyl-1-methylxanthine; cofactor Mg2+
  forward direction; tissue prostate; inhibited by Zaprinast; cofactor Mg2+
  forward direction; tissue prostate; inhibited by Dipyridamole; cofactor Mg2+
  forward direction; tissue prostate; inhibited by 7alpha,8alpha-Dihydro-2-[[4-(trifluoromethyl)phenyl]methyl]-5-methyl-7,8-trimethylene-5H-imidazo[2,1-b]purine-4(1H)-one; cofactor Mg2+
  forward direction; tissue prostate; inhibited by E4021; cofactor Mg2+
  forward direction; tissue prostate; inhibited by 3',5'-Cyclic AMP; cofactor Mg2+
  forward direction; tissue testis; inhibited by 3-Isobutyl-1-methylxanthine; cofactor Mg2+
  forward direction; tissue testis; inhibited by Vinpocetine; cofactor Mg2+
  forward direction; tissue testis; inhibited by Zaprinast; cofactor Mg2+
  forward direction; tissue testis; inhibited by Dipyridamole; cofactor Mg2+
  forward direction; tissue testis; inhibited by 7alpha,8alpha-Dihydro-2-[[4-(trifluoromethyl)phenyl]methyl]-5-methyl-7,8-trimethylene-5H-imidazo[2,1-b]purine-4(1H)-one; cofactor Mg2+
  forward direction; tissue testis; inhibited by E4021; cofactor Mg2+
  forward direction; tissue testis; inhibited by 3',5'-Cyclic AMP; cofactor Mg2+
Homo sapiens: 3',5'-cyclic-GMP phosphodiesterase (EC 3.1.4.35), PDE11A (Q9HCR9). Source: Cloning and characterization of two splice variants of human phosphodiesterase 11A (PMID 11050148).
  forward direction; tissue testis; recombinant; pH 7.5; Km(3',5'-Cyclic GMP) 3.7e-06 M, concentration(3',5'-Cyclic GMP) 1e-07 to 6.25e-05 M
  forward direction; tissue testis; recombinant; pH 7.5; concentration(3',5'-Cyclic GMP) 1e-07 to 6.25e-05 M, Km(3',5'-Cyclic GMP) 4.2e-06 M
Homo sapiens: 3',5'-cyclic-GMP phosphodiesterase (EC 3.1.4.35), PDE11A (Q9HCR9). Source: Identification of rat cyclic nucleotide phosphodiesterase 11A (PDE11A): comparison of rat and human PDE11A splicing variants (PMID 11502204).
  forward direction; rate law Michaelis-Menten; recombinant; pH 8, 37 °C; Km(3',5'-Cyclic GMP) 2.1e-06 ± 9e-08 M
  forward direction; rate law Michaelis-Menten; recombinant; pH 8, 37 °C; Km(3',5'-Cyclic GMP) 9.5e-07 ± 1e-08 M
  forward direction; rate law Michaelis-Menten; recombinant; pH 8, 37 °C; Km(3',5'-Cyclic GMP) 9.9e-07 ± 2e-08 M
  forward direction; rate law Michaelis-Menten; recombinant; pH 8, 37 °C; Km(3',5'-Cyclic GMP) 1.3e-06 ± 7e-08 M
Homo sapiens: 3',5'-cyclic-GMP phosphodiesterase (EC 3.1.4.35), PDE10A (Q9Y233). Source: Structural insight into substrate specificity of phosphodiesterase 10 (PMID 17389385).
  forward direction; cofactor Mg2+; rate law Michaelis-Menten; recombinant; pH 7.5, 22 °C; kcat/Km(3',5'-Cyclic GMP) 2.7e+05 M^-1 s^-1, Vmax 3.1e-05 mol s^-1 g^-1, kcat 1.2 s^-1, Km(3',5'-Cyclic GMP) 4.4e-06 M
Mus musculus: 3',5'-cyclic-GMP phosphodiesterase (EC 3.1.4.35).
  forward direction; rate law Michaelis-Menten; recombinant; pH 7.5; Km(3',5'-Cyclic GMP) 7e-08 ± 3e-08 M, concentration(3',5'-Cyclic GMP) 3e-08 to 4.9e-07 M
Mus musculus: 3',5'-cyclic-GMP phosphodiesterase (EC 3.1.4.35), Pde9a (O70628). Source: Identification and characterization of a novel family of cyclic nucleotide phosphodiesterases (PMID 9624145).
  forward direction; inhibited by Zaprinast; concentration(3'',5''-Cyclic GMP) 1.13e-08 M, IC50(Zaprinast) 2.9e-05 M
  forward direction; inhibited by Sildenafil; concentration(3'',5''-Cyclic GMP) 1.13e-08 M, IC50(Sildenafil) 7e-06 M
Mus musculus: 3',5'-cyclic-GMP phosphodiesterase (EC 3.1.4.35), Pde10a (Q8CA95). Source: Isolation and characterization of a dual-substrate phosphodiesterase gene family: PDE10A (PMID 10359840).
  forward direction; rate law Michaelis-Menten; recombinant; pH 7.5; Km(3',5'-Cyclic GMP) 2.9e-06 M, concentration(3',5'-Cyclic GMP) 0 to 0.0003 M, Vmax 5.833e-05 mol s^-1 g^-1
Rattus norvegicus: 3',5'-cyclic-nucleotide phosphodiesterase (EC 3.1.4.17).
  forward direction; rate law Michaelis-Menten; pH 8, 30 °C; Km(3',5'-Cyclic GMP) 2.6e-05 ± 1e-06 M, Vmax 3.05e-08 ± 8.333e-10 mol s^-1 g^-1
  forward direction; rate law Michaelis-Menten; pH 8, 37 °C; Km(3',5'-Cyclic GMP) 9.3e-06 M, concentration(3',5'-Cyclic GMP) 1.3e-06 to 0.00016 M
Rattus norvegicus: 3',5'-cyclic-nucleotide phosphodiesterase (EC 3.1.4.17), Pde10a (Q9QYJ6). Source: Striatum- and testis-specific phosphodiesterase PDE10A isolation and characterization of a rat PDE10A (PMID 10583409).
  forward direction; tissue corpus striatum; inhibited by Zaprinast; IC50(Zaprinast) 1.7e-05 M, concentration(3',5'-Cyclic GMP) 9e-06 M
Rattus norvegicus: 3',5'-cyclic-GMP phosphodiesterase (EC 3.1.4.35), Pde5a (O54735). Source: Characterization of a novel cGMP binding protein from rat lung (PMID 6153179).
  forward direction; tissue lung; cofactor Mg2+
Rattus norvegicus: 3',5'-cyclic-GMP phosphodiesterase (EC 3.1.4.35), Pde11a (Q8VID6). Source: Identification of rat cyclic nucleotide phosphodiesterase 11A (PDE11A): comparison of rat and human PDE11A splicing variants (PMID 11502204).
  forward direction; rate law Michaelis-Menten; recombinant; pH 8, 37 °C; Km(3',5'-Cyclic GMP) 1.6e-06 ± 8e-08 M
  forward direction; rate law Michaelis-Menten; recombinant; pH 8, 37 °C; Km(3',5'-Cyclic GMP) 1.6e-06 ± 2.3e-07 M
  forward direction; rate law Michaelis-Menten; recombinant; pH 8, 37 °C; Km(3',5'-Cyclic GMP) 1.3e-06 ± 8e-08 M
  forward direction; Km(3'',5''-Cyclic GMP) 1.6e-06 ± 1.5e-07 M
  forward direction; inhibited by 3-Isobutyl-1-methylxanthine; IC50(IBMX) 6.9e-05 ± 7.2e-06 M, concentration(3'',5''-Cyclic GMP) 1.5e-06 M
  forward direction; inhibited by 3-Isobutyl-1-methylxanthine; concentration(3'',5''-Cyclic GMP) 1.5e-06 M, IC50(IBMX) 5.3e-05 ± 4.6e-06 M
  forward direction; inhibited by 3-Isobutyl-1-methylxanthine; IC50(IBMX) 4.9e-05 ± 1.2e-05 M, concentration(3'',5''-Cyclic GMP) 1.5e-06 M
  forward direction; inhibited by 3-Isobutyl-1-methylxanthine; IC50(IBMX) 5.1e-05 ± 2.6e-06 M, concentration(3'',5''-Cyclic GMP) 1.5e-06 M
  forward direction; inhibited by Vinpocetine; IC50(Vinpocetine) 6.8e-05 ± 6e-06 M, concentration(3'',5''-Cyclic GMP) 1.5e-06 M
  forward direction; inhibited by Vinpocetine; concentration(3'',5''-Cyclic GMP) 1.5e-06 M, IC50(Vinpocetine) 7.6e-05 ± 4e-06 M
  forward direction; inhibited by Vinpocetine; IC50(Vinpocetine) 9.3e-05 ± 5e-06 M, concentration(3'',5''-Cyclic GMP) 1.5e-06 M
  forward direction; inhibited by Vinpocetine; concentration(3'',5''-Cyclic GMP) 1.5e-06 M, IC50(Vinpocetine) 7e-05 ± 7.8e-07 M
  forward direction; inhibited by Zaprinast; concentration(3'',5''-Cyclic GMP) 1.5e-06 M, IC50(Zaprinast) 1.8e-05 ± 1.8e-06 M
  forward direction; inhibited by Zaprinast; concentration(3'',5''-Cyclic GMP) 1.5e-06 M, IC50(Zaprinast) 1.6e-05 ± 4.3e-07 M
  forward direction; inhibited by Zaprinast; concentration(3'',5''-Cyclic GMP) 1.5e-06 M, IC50(Zaprinast) 1.7e-05 ± 3.5e-07 M
  forward direction; inhibited by Zaprinast; concentration(3'',5''-Cyclic GMP) 1.5e-06 M, IC50(Zaprinast) 2e-05 ± 2.5e-06 M
  forward direction; inhibited by Dipyridamole; IC50(Dipyridamole) 5.3e-07 ± 3e-08 M, concentration(3'',5''-Cyclic GMP) 1.5e-06 M
  forward direction; inhibited by Dipyridamole; concentration(3'',5''-Cyclic GMP) 1.5e-06 M, IC50(Dipyridamole) 2.5e-07 ± 2e-08 M
  forward direction; inhibited by Dipyridamole; IC50(Dipyridamole) 2e-07 ± 2e-08 M, concentration(3'',5''-Cyclic GMP) 1.5e-06 M
  forward direction; inhibited by Dipyridamole; concentration(3'',5''-Cyclic GMP) 1.5e-06 M, IC50(Dipyridamole) 2.6e-07 ± 2e-08 M
  forward direction; inhibited by E4021; concentration(3'',5''-Cyclic GMP) 1.5e-06 M, IC50(E4021) 1.1e-06 ± 9e-08 M
  forward direction; inhibited by E4021; IC50(E4021) 9.9e-07 ± 7e-08 M, concentration(3'',5''-Cyclic GMP) 1.5e-06 M
  forward direction; inhibited by E4021; concentration(3'',5''-Cyclic GMP) 1.5e-06 M, IC50(E4021) 4.7e-07 ± 4e-08 M
  forward direction; inhibited by E4021; concentration(3'',5''-Cyclic GMP) 1.5e-06 M, IC50(E4021) 9e-07 ± 4e-08 M
Thermus thermophilus: 3',5'-cyclic-nucleotide phosphodiesterase (EC 3.1.4.17), nrnA (Q5SM25). Source: Role of RecJ-like protein with 5'-3' exonuclease activity in oligo(deoxy)nucleotide degradation (PMID 21087930).
  forward direction; cofactor Mn2+; rate law Michaelis-Menten; recombinant; pH 7.5, 37 °C; Km(3',5'-Cyclic GMP) 0.0024 M, kcat/Km(3',5'-Cyclic GMP) 7.1 M^-1 s^-1, concentration(3',5'-Cyclic GMP) 0.0001 to 0.002 M, kcat 0.017 s^-1, concentration(unknown compound) 1e-06 M, concentration(Mn2+) 0.005 M

Reaction: H2O + 3',5'-Cyclic GMP <-> GMP (SABIO-RK)